MIR601 (Homo sapiens): relations recorded in Comparative Toxicogenomics Database

MIR601 is affected by Radon [PMID 23294299]; Resveratrol [PMID 22016468]; acrolein [PMID 24812010]; cadmium dichloride [PMID 20145152]; decabromodiphenyl ether [PMID 34166751].